MNXR154076: Excretion of 6-beta-OH-gliclazide-glucuronide into bile

Reaction: H(+) (MNXM1) [side 1] + ADP (MNXM40333) [side 1] + 6-beta-OH-gliclazide-glucuronide (MNXM744459) [side 2] + phosphate (MNXM9) [side 1] = ATP (MNXM3) [side 1] + 6-beta-OH-gliclazide-glucuronide (MNXM744459) [side 1] + H2O (WATER) [side 1]
Mass and charge balanced. Transport between compartments.

The same reaction in each source database:
- BiGG 6BHGLZGLCABCt (Excretion of 6-beta-OH-gliclazide-glucuronide into bile): ADP C10H12N5O10P2 [cytosol] + H+ [cytosol] + Phosphate [cytosol] + 6-beta-OH-gliclazide-glucuronide [extracellular] = ATP C10H12N5O13P3 [cytosol] + H2O H2O [cytosol] + 6-beta-OH-gliclazide-glucuronide [cytosol]
